Hydroxytyrosol in Foods: Analysis, Food Sources, EU Dietary Intake, and Potential Uses
Hydroxytyrosol in Foods: Analysis, Food Sources, EU Dietary Intake, and Potential Uses. Marta Gallardo-Fernández, et al. Foods. 2022 Aug;11(15):2355. PMC9368174, F3

Illustration of the biosynthetic pathway of hydroxytyrosol (3,4-dihydroxyphenethyl alcohol, DOPET, 3-hydroxytyrosol, and homoprotocatechuyl alcohol. The empirical formula of hydroxytyrosol is C8H10O3 and it has a molecular weight of 154.16 g/mol) from tyrosine for different organisms.
